Organism: Homo sapiens
Source: DisGeNet, disease

Members (98):
ACACA, ACE, ACLY, ADIPOQ, ADRA2C, ADRB1, ADRB3, AGT, AGTR1, ALB, APCS, APOC1, ATP1A3, ATP2A1, ATP2A2, AVP, AVPR2, CAT, CCN2, CFD, CIDEA, CRP, CS, CSF2, CSF3, CXCL2, CYBB, EDN1, EDNRA, EDNRB, ELOVL6, EPHX2, FASN, FBLN5, GATM, GCG, GDF15, GHRL, GPX4, GRK2, GSK3B, HIF1A, HMOX1, HSPB1, HTR2B, IFNG, IL1B, IL6, INS, ITGB1
KAT8, MAP2K7, MSTN, NFE2L2, NOS2, NOS3, NOX1, NOX4, NPPA, NPPB, NPR1, NR3C2, NRG1, NRIP1, OLR1, PCK1, PDPK1, PEBP1, PIK3CG, PLAT, POMC, PON1, PPARG, PPARGC1A, PPP1R1A, PRKAR2B, PRL, PTGS1, PTGS2, PTH, RAC1, RBP4, REN, RETN, SERPINE1, SIRT1, SLC9A1, SOD1, SOD2, SOD3, TNF, TNFRSF1A, TNNT2, UCN2, UCP1, VEGFA, VWF, XDH

Category: Heart failure